A lipid-related gene of Macaca mulatta (LIPID MAPS Proteome Database).

KEGG pathways: Metabolic pathways; Peroxisome; Primary bile acid biosynthesis
GO function: medium-chain acyl-CoA hydrolase activity (IEA); palmitoyl-CoA hydrolase activity (IEA)
GO process: acyl-CoA metabolic process (IEA); dicarboxylic acid catabolic process (IEA); peroxisome fission (IEA)
GO component: mitochondrion (IEA); peroxisomal matrix (IEA)
Domains: Acyl-CoA thioesterase; HotDog domain

Together, these records describe ACOT8, acyl-CoA thioesterase 8 (Macaca mulatta).